Organism: Pseudomonas aeruginosa PAO1
Location: Cytoplasmic
Specific function: catalytic activity

Gene Ontology:
Function: catalytic activity

Protein: probable lyase (PA3516)